An enzyme

Reaction:
* D-glycerate + NAD(P)+ = hydroxypyruvate + NAD(P)H + H+

Reactions in KEGG:
* D-Glycerate + NAD+ <=> Hydroxypyruvate + NADH + H+ (R01388)
* D-Glycerate + NADP+ <=> Hydroxypyruvate + NADPH + H+ (R01392)

Substrates:
* D-glycerate; NAD+; NADP+

Products:
* hydroxypyruvate; NADH; NADPH; H+

Pathways:
* Glycine, serine and threonine metabolism (map00260)
* Glyoxylate and dicarboxylate metabolism (map00630)
* Metabolic pathways (map01100)
* Biosynthesis of secondary metabolites (map01110)

Name of this enzyme: hydroxypyruvate reductase
EC 1.1.1.81
Class: Oxidoreductases > Acting on the CH-OH group of donors > With NAD+ or NADP+ as acceptor
Systematic name: D-glycerate:NADP+ 2-oxidoreductase
Also called: beta-hydroxypyruvate reductase; NADH:hydroxypyruvate reductase; D-glycerate dehydrogenase

Orthologs:
* glyoxylate/hydroxypyruvate reductase (GRHPR, K00049): human GRHPR
* hydroxypyruvate reductase (K22982)
* glyoxylate/hydroxypyruvate reductase (HPR2_3, K15919): Arabidopsis HPR3, AT1G79870
* glyoxylate/hydroxypyruvate/2-ketogluconate reductase (ghrB, K00090): E. coli ghrB
* glyoxylate/hydroxypyruvate reductase (ghrA, K12972): E. coli ghrA

History:
* EC 1.1.1.81 created 1972

References:
* Kleczkowski LA and Edwards GE. Identification of Hydroxypyruvate and Glyoxylate Reductases in Maize Leaves. Plant Physiol 91:278-286 (1989) PMID:16667010
* Kleczkowski LA and Randall DD. Purification and characterization of a novel NADPH(NADH)-dependent hydroxypyruvate reductase from spinach leaves. Comparison of immunological properties of leaf hydroxypyruvate reductases. Biochem J 250:145-52 (1988) PMID:3281657
* Kohn LD and Jakoby WB. Tartaric acid metabolism. VII. Crystalline hydroxypyruvate reductase (D-glycerate dehydrogenase). J Biol Chem 243:2494-9 (1968) PMID:4385077
